AMP biosynthesis via salvage pathway in Cricetulus griseus (Chinese hamster) (Cricetulus barabensis griseus)

Class: Purine metabolism

Sub-pathway: AMP from adenine
Step 1 of 1: Adenine phosphoribosyltransferase, gene APRT, UniProt P47952, EC 2.4.2.7
  AMP + diphosphate = 5-phospho-alpha-D-ribose 1-diphosphate + adenine [RHEA:16609]
  Location: Cytoplasm
  Evidence for the pathway: by similarity

Sub-pathway: AMP from adenosine
Step 1 of 1: Adenosine kinase, gene ADK, UniProt P55262, EC 2.7.1.20, 2.7.1.-
  adenosine + ATP => AMP + ADP + H(+) [RHEA:20824] PMID:8917457
  N(6)-methyladenosine + ATP => N(6)-methyl-AMP + ADP + H(+) [RHEA:86211]
  N(6),N(6)-dimethyladenosine + ATP => N(6),N(6)-dimethyl-AMP + ADP + H(+) [RHEA:86215]
  N(6)-(dimethylallyl)adenosine + ATP => N(6)-(dimethylallyl)adenosine 5'-phosphate + ADP + H(+) [RHEA:86219]
  Cofactors: Mg(2+)
  Regulation: Activity is inhibited by 5-iodotubercidin and 5'-amino-5'-deoxyadenosine.
  Location: Nucleus
  Evidence for the pathway: curator inference (PMID:8917457)
